PFN2 (profilin 2)
Signalling relations curated in SPIKE. Organism: Homo sapiens.

Member of: PFNs (family)
Upstream: ROCK1 activates (+) PFN2 by phosphorylation [Da Silva 2003, PMID 14517206]
Interacts with: RNF146 (IP) [PMID 16169070]; DDX11 (IP) [PMID 16169070]; VASP (IP) [PMID 16189514]; NDUFB8 (IP) [PMID 16169070]; EPB41 (Y2H) [PMID 17145710]; VHL (Y2H) [PMID 17145710]; PRKAB1 (Y2H) [PMID 17145710]; GOLGB1 (IP) [PMID 16169070]; SEPTIN5 (IP) [PMID 16169070]; PLAUR (IP) [PMID 16169070]; DLST (IP) [PMID 16169070]; RAP1GAP (IP) [PMID 16169070]; PTPRS (IP) [PMID 16169070]; IVNS1ABP (IP) [PMID 16169070]; ACTG1 (IP) [PMID 16169070]; RPS10 (IP) [PMID 16169070]; HLA-B (Y2H) [PMID 17145710]; FLT3LG (IP) [PMID 16169070]; EEF1A1 (IP) [PMID 16169070]; MUC7 (Y2H) [PMID 17145710]; WDR33 (IP) [PMID 16169070]; SGTA (IP) [PMID 16169070]; CCR5 (Y2H) [PMID 17145710]; EVL (IP) [PMID 16189514]; ACTB (IP) [PMID 16189514]
Interacts with: TRAF6 (Y2H) [PMID 17145710]; IK (IP) [PMID 16169070]; TERF1 (IP) [PMID 16169070]; CFAP263 (Y2H) [PMID 17145710]; HTT (IP) [PMID 15383276, 16713569]